Drug: Itraconazole (JP19/USP)
KEGG drug D00350
Also called: Itrizole (TN); Sporanox (TN)

Properties:
Formula: C35H38Cl2N8O4
Exact mass: 704.2393
Mol weight: 705.63

Efficacy:
Antifungal, Ergosterol biosynthesis inhibitor

Diseases:
Blastomycosis
Histoplasmosis
Aspergillosis
Onychomycosis of the toenail, fingernail

Targets:
sterol 14alpha-demethylase

Pathways of the targets:
Steroid biosynthesis (ko00100)

Metabolism:
Enzyme: CYP3A4

Interactions:
CYP inhibition: CYP3A4
Transporter inhibition: ABCB1

Class:
Antifungal
DG01523  Triazole antifungal
Metabolizing enzyme substrate
DG01633  CYP3A/CYP3A4 substrate
DG02913  CYP3A4 substrate
Metabolizing enzyme inhibitor
DG02852  CYP3A/CYP3A4 inhibitor
DG01522  CYP3A4 inhibitor
Transporter inhibitor
DG01622  ABCB1 inhibitor

Classification:
Anatomical Therapeutic Chemical (ATC) classification > J ANTIINFECTIVES FOR SYSTEMIC USE > J02 ANTIMYCOTICS FOR SYSTEMIC USE > J02A ANTIMYCOTICS FOR SYSTEMIC USE > J02AC Triazole and tetrazole derivatives > J02AC02 Itraconazole
USP drug classification > Antifungals > Itraconazole
Therapeutic category of drugs in Japan > 6  Agents against pathologic organisms and parasites > 62  Chemotherapeutics > 629  Miscellaneous > 6290  Miscellaneous
Drug groups > Antifungal > DG01523  Triazole antifungal
Drug groups > Metabolizing enzyme substrate > DG01633  CYP3A/CYP3A4 substrate > DG02913  CYP3A4 substrate
Drug groups > Metabolizing enzyme inhibitor > DG02852  CYP3A/CYP3A4 inhibitor > DG01522  CYP3A4 inhibitor
Drug groups > Transporter inhibitor > DG01622  ABCB1 inhibitor
Drug classes > Antifungal > DG01523  Triazole antifungal
Antimicrobials > Antifungals > Ergosterol biosynthesis inhibitor > Triazole
Antimicrobials abbreviations > Antifungals > Ergosterol biosynthesis inhibitor > Triazole
Drugs listed in the Japanese Pharmacopoeia > Chemicals
Drug metabolizing enzymes and transporters [br08309.html] > Drug metabolizing enzymes
Drug metabolizing enzymes and transporters [br08309.html] > Drug transporters

Comment:
Therapeutic category: 6290
ATC code: J02AC02
Product: D00350<JP/US>

Cross-references:
CAS: 84625-61-6
PubChem: 7847416
ChEBI: 6076
LigandBox: D00350
J-GLOBAL: J23.733G
